# Apaziquone (USAN/INN)
KEGG drug D02965
Also called: Eoquin (TN)

## Properties
* Formula: C15H16N2O4
* Exact mass: 288.1110
* Mol weight: 288.30

## Efficacy
* Antineoplastic, Alkylating agent

## Targets
* DNA

## Interactions
* Drug interaction

## Class
* Antineoplastic
* DG01677  Alkylating agent
* DG01723  Ethylene imine

## Classification
* Drug groups > Antineoplastic > DG01677  Alkylating agent > DG01723  Ethylene imine

## Cross-references
* CAS: 114560-48-4
* PubChem: 17397122
* LigandBox: D02965
* NIKKAJI: J661.712C
